Protein: Ipo13 (importin 13)
Organism: Rattus norvegicus
Source: PhosphoSitePlus regulatory sites
Protein type: Karyopherin; Nuclear export; Nuclear import
UniProt: Q9JM04

Modified sites with a known effect (1):
- S193 phosphorylation: RKGLVRAsLAVECGA | domain Xpo1 | function: molecular association, regulation; intracellular localization; protein conformation | protein binding: ARX (induced); PAX6 (induced) | note: increases cytoplasmic localization of IPO13 and inhibits its nuclear import | PMID 30045875
